Pathway figure: Targeting the PI3K/Akt/mTOR pathway: effective combinations and clinical considerations
Paper: Targeting the PI3K/Akt/mTOR pathway: effective combinations and clinical considerations. Jaclyn LoPiccolo, et al. Drug Resist Updat. ;11(1-2):32-50. PMC2442829, Figure 1
Possible Homo sapiens genes, matched automatically to the figure's text: PTEN, PI3, PDK1, TSC2, RHEB, MTOR

Caption: Receptor tyrosine kinases (RTK) such as IGF-IR and EGFR, integrins, and G-protein coupled receptors (GPCR) can all stimulate PI3K. PI3K phosphorylates PI(4)P and PI(4,5)P2 at the 3′-position to generate PI(3,4)P2 and PI(3,4,5)P3, respectively. PTEN opposes the function of PI3K by removing 3′-phosphate groups. LY294002 is a reversible small molecule inhibitor of PI3K, while wortmannin and its analogue, PX-866, are irreversible inhibitors. Generation of 3′-phosphoinositides activates both Akt and PDK-1, which phosphorylates Akt at T308. Akt propagates its signal to affect transcription, apoptosis, and cell cycle progression. Perifosine and phosphatidylinositol ether lipid analogues (PIAs) are lipid-based Akt inhibitors that interact with the PH domain of Akt and prevent its translocation to the membrane, while API-2, also known as triciribine, is a small molecule that inhibits the kinase activity of Akt. Akt can activate mTOR directly by phosphorylation at S2448 or indirectly, by phosphorylation and inactivation of TSC2. When TSC2 is inactivated, the GTPase Rheb is maintained in its GTP-bound state, allowing for increased activation of mTOR. mTOR (TORC1) activates S6 kinase 1, which activates ribosomal protein S6 and leads to increased protein translation. TORC1 also phosphorylates 4EBP-1, causing it to dissociate from eIF4E, and freeing eIF4E to participate in formation of the translation initiation complex. Inhibitors of mTOR include rapamycin and its analogues, RAD-001 and CCI-779, all of which bind to the FK506-binding protein, FKBP-12, which then binds and inhibits mTOR.
